A drug

## Properties
* Component: Oxycodone hydrochloride, Oxycodone terephthalate, Aspirin

## Efficacy
* Analgesic

The drug described above: Aspirin, oxycodone hydrochloride and oxycodone terephthalate
KEGG drug D02154
Also called: Codoxy (TN); Percodan-demi (TN)

## Classification
* Anatomical Therapeutic Chemical (ATC) classification > N NERVOUS SYSTEM > N02 ANALGESICS > N02A OPIOIDS > N02AJ Opioids in combination with non-opioid analgesics > N02AJ18 Oxycodone and acetylsalicylic acid

## Comment
* ATC code: N02AJ18

## Cross-references
* PubChem: 7849215
